Data on one enzyme class from the literature (BRENDA) (part 1 of 4)
Reaction: Hydrolysis of an N4-(acetyl-beta-D-glucosaminyl)asparagine residue in which the glucosamine residue may be further glycosylated, to yield a (substituted) N-acetyl-beta-D-glucosaminylamine and a peptide containing an aspartate residue
Reaction and mechanism in Saccharomyces cerevisiae: Manalpha(1-6)(Xylbeta(1-2))Manbeta(1-4)GlcNAcbeta(1-4)(Fucalpha(1-3))GlcNAc-Asn-Asp-Glu-Ser-Ser + H2O = Manalpha(1-6)(Xylbeta(1-2))Manbeta(1-4)GlcNAcbeta(1-4)(Fucalpha(1-3))GlcNAc + Asn-Asp-Glu-Ser-Ser (mechanism and catalytic center) [Katiyar 2002]; Manalpha(1-6)(Xylbeta(1-2))Manbeta(1-4)GlcNAcbeta(1-4)(Fucalpha(1-3))GlcNAc-Asn-Asp-Glu-Ser-Ser + H2O = Manalpha(1-6)(Xylbeta(1-2))Manbeta(1-4)GlcNAcbeta(1-4)(Fucalpha(1-3))GlcNAc + Asn-Asp-Glu-Ser-Ser (the catalytic triad is formed by Cys191, His218, and Asp235) [MIsaghi 2006, Joshi 2005]
Natural substrates and products in Saccharomyces cerevisiae: involved in proteasomal degradation of misfolded glycoproteins [Suzuki 2002]; the enzyme is responsible for deglycosylation of N-linked glycoproteins dislocated from endoplasmic reticulum to cytosol [Misaghi 2004]; the cytosolic enzyme deglycosylates misfolded glycoproteins prior to the endoplasmic reticulum-associated protein degradation [Kim 2006]; catalyses the de-glycosylation of unfolded glycoproteins [Zhao 2009]; protein-protein interaction involving the cytoplasmic peptide:N-glycanase with DNA repair-related protein Rad23 [Suzuki 2015]
Substrates and products in Saccharomyces cerevisiae: asialo fetuin glycopeptide I + H2O -> (not stated) [Suzuki 1998]; bovine fetuin glycopeptide + H2O -> (not stated) [Suzuki 1998]; alpha1-antitrypsin Pi Z + H2O -> deglycosylated alpha1-antitrypsin Pi Z [Hirsch 2004]; denatured RNaseB + H2O -> deglycosylated RNaseB [Hirsch 2004]; ability of enzyme to distinguish between native and misfolded substrates [Hirsch 2004]; truncated RNaseB + H2O -> deglycosylated RNaseB [Hirsch 2004]; overview on in vivo glycoprotein substrates [Suzuki 2002]; the enzyme hydrolyzes the beta-aspartylglycosylamine bond of asparagine-linked glycopeptides and glycoproteins, releasing an intact oligosaccharide and generating an aspartic acid residue at the cleavage site, the N-terminus of the enzyme interacts with the DNA repair protein Rad23 detected by gel filtration and surface plasmon resonance, quantitation of complex formation [Biswas 2004]; RNase B + H2O -> ? (the enzyme deglycolyzes RNaseB) [Misaghi 2004]; the deglycosylating enzyme catalyzes the hydrolysis of the beta-aspartylglycosylamine bond of asparagine-linked glycopeptides and glycoproteins, the misfolding or denaturation of glycoproteins is a prerequisite for enzyme activity [Joshi 2005]; ovalbumin + H2O -> ? (deglycosylation of the heat-denatured protein) [Joshi 2005]; yeast carboxypeptidase + H2O -> ? (deglycosylation of heat-denatured protein) [Joshi 2005]; ricin A + H2O -> ? (deglycosylation of ricin A, the enzyme acts in complex with protein Rad23, interaction and complex formation analysis, overview) [Kim 2006]; ribonuclease B + H2O -> ? (When ribonuclease B is denatured at 60-65ºC or by 40-60 mM dithiothreitol, its deglycosylation by Png1p is most prominent) [Wang 2007]; RNase B + H2O -> ? [Hagihara 2007, Suzuki 2006, Wang 2009]; Leu-Asn(GlcNAc5Man3Gal3)-Asp-Ser-Arg + H2O -> ? (fetuin-derived asialoglycopeptide I, 14C, substrate activity assay) [Zhao 2009]; peptide:N-glycanase catalyzes the detachment of N-linked glycan chains from glycopeptides or glycoproteins by hydrolyzing the beta-aspartylglucosaminyl bond. PNGase can not deglycosylate correctly folded native glycoproteins, but catalyzes the deglycosylation of misfolded glycoproteins. The complex formed between peptide:N-glycanase and Rad23p exhibits enhanced deglycosylation activity [Wang 2009]
Metals and ions in Saccharomyces cerevisiae: Zn2+ (zinc metalloenzyme) [Wang 2007]; Zn2+ (dependent on) [Suzuki 2015]
Activators (+) in Saccharomyces cerevisiae: DTT [Suzuki 1998]
Inhibitors (-) in Saccharomyces cerevisiae: N-ethylmaleimide 5 mM causes complete inhibition [Suzuki 1998]; the enzyme is preferably inhibited by aspartate-based inhibitors [MIsaghi 2006]; Z-VAD-fmk (i.e. carbobenzyloxy-Val-Ala-Asp-alpha-fluoromethylketone, a broad-spectrum caspase inhibitor, potent inhibition, binding structure determination and analysis with wild-type and mutant C191A enzyme, the inhibitor binds covalently to the catalytic residue Cys191, but not to the catalytic His218) [MIsaghi 2006]; carbobenzyloxy-Val-Ala-Asp-alpha-fluoromethylketone (i.e. Z-VAD-fmk, a broad-spectrum caspase inhibitor, IC50: 0.05 mM, binds covalently to the active site of the yeast enzyme, no restoration of enzyme activity by dialysis) [Misaghi 2004]; EDTA (activity is not restored by adding metal ions) [Wang 2007]; Man8GlcNAc2-iodoacetoamide [Suzuki 2006]; Man9GlcNAc2 [Suzuki 2006]; Man9GlcNAc2-iodoacetoamide (strong inhibitor, irreversibly inhibits that catalytic Cys in a highly specific manner) [Suzuki 2006]; N,N'-diacetylchitobiosylbromoacetamide [Suzuki 2006]; N,N'-diacetylchitobiosylchloroacetamide [Suzuki 2006]; N,N'-diacetylchitobiosyliodoacetamide [Suzuki 2006]; benzyloxycarbonyl-Val-Ala-Asp-fluoromethylketone (covalently bind to the active site Cys191 of recombinant yeast peptide N-glycanase) [Witte 2007]; N-benzyloxycarbonyl-VAD-fluoromethylketone (Z-VAD-fmk) [Zhao 2009]; Z-VAD-fmk [Suzuki 2015]
IC50 in Saccharomyces cerevisiae: 0.05 mM for carbobenzyloxy-Val-Ala-Asp-alpha-fluoromethylketone (i.e. Z-VAD-fmk, a broad-spectrum caspase inhibitor, IC50: 0.05 mM, binds covalently to the active site of the yeast enzyme, no restoration of enzyme activity by dialysis) [Misaghi 2004]; 0.0008 mM for N,N'-diacetylchitobiosyliodoacetamide [Suzuki 2006]; 0.0016 mM for Man8GlcNAc2-iodoacetoamide [Suzuki 2006]; 0.0017 mM for Man9GlcNAc2-iodoacetoamide [Suzuki 2006]; 0.0028 mM for N,N'-diacetylchitobiosylbromoacetamide [Suzuki 2006]; 0.019 mM for N,N'-diacetylchitobiosylchloroacetamide [Suzuki 2006]; 0.17 mM for Man9GlcNAc2 [Suzuki 2006]
Function in Saccharomyces cerevisiae: physiological function (the complex formed between peptide:N-glycanase and Rad23p exhibits enhanced deglycosylation activity, which suggests an important role for this enzyme in the misfolded glycoprotein degradation pathway in vivo) [Wang 2009]; malfunction (in yeast cells, the absence of cytoplasmic PNGase (Png1) results in significant reduction of the levels of free oligosaccharidesfound in the cytosol, suggesting that the majority, if not all, of the free oligosaccharidesin yeast are generated from misfolded glycoproteins in a PNGase-dependent manner. Phenotypes/pathological conditions caused by mutations in gene orthologues of cytoplasmic PNGase are defect in ERAD, but no growth/viability defects) [Suzuki 2015]
Localisation in Saccharomyces cerevisiae: cytosol [Suzuki 1998, Misaghi 2004, Kim 2006, Funakoshi 2010]; cytoplasm [Hagihara 2007, Suzuki 2006, Suzuki 2007b, Suzuki 2015]; endoplasmic reticulum (endoplasmic reticulum-associated) [Zhao 2009]
Variants in Saccharomyces cerevisiae: enzyme deletion strain, formation of free oligosaccharides is reduced by 70-80% [Chantret 2003]; C191A (no enzymic activity) [Katiyar 2002]; D235A (no enzymic activity) [Katiyar 2002]; E222A (no enzymic activity) [Katiyar 2002]; H218A (no enzymic activity) [Katiyar 2002]; site-directed mutagenesis of not conserved amino acids [Katiyar 2002]; R210A (no enzymic activity) [Katiyar 2002]; W220F (81% of activity compared to wild type) [Katiyar 2002]; W231F (83% of activity compared to wild type) [Katiyar 2002]; C191A (site-directed mutagenesis, inactive mutant, inhibitor Z-VAD-fmk does not bind to the mutant enzyme) [Misaghi 2004]; C191A (site-directed mutagenesis, inactive mutant) [Joshi 2005]; D235A (site-directed mutagenesis, inactive mutant) [Joshi 2005]; H218A (site-directed mutagenesis, inactive mutant) [Joshi 2005]; H218Y (site-directed mutagenesis, the mutant is inactive in protein glycosylation, but interacts with protein Rad23) [Kim 2006]; C191A (mutant enzyme does not bind to the inhibitor Man9GlcNAc2-iodoacetoamide) [Suzuki 2006]; C191A (catalytically inactive mutant enzyme) [Witte 2007]; D217A (mutation in the peptide binding site) [Zhao 2009]; E238A (mutation in the chitobiose binding site) [Zhao 2009]; H218A (mutation in the chitobiose binding site) [Zhao 2009]; H218F (mutation in the chitobiose binding site) [Zhao 2009]; K253A (mutation in the chitobiose binding site) [Zhao 2009]; N178A (mutation in the peptide binding site) [Zhao 2009]; Q239A (mutation near the nonreducing end of the chitobiose, possible mannose binding site) [Zhao 2009]; Q243A (mutation near the nonreducing end of the chitobiose, possible mannose binding site) [Zhao 2009]; R176A (mutation in the peptide binding site) [Zhao 2009]; W123A (mutation in the peptide binding site) [Zhao 2009]; W251A (mutation in the chitobiose binding site) [Zhao 2009]; C221T (mutant with more than 50% wild type activity) [Maerz 2010]; D179E/P180A (mutant with more than 50% wild type activity) [Maerz 2010]; D208R/V209A (mutant with 10-50% wild type activity) [Maerz 2010]; E185R (mutant with 10-50% wild type activity) [Maerz 2010]; E185R/T186V (mutant with 10-50% wild type activity) [Maerz 2010]; E193D (inactive) [Maerz 2010]; E193D/W194F (inactive) [Maerz 2010]; F224Y (mutant with more than 50% wild type activity) [Maerz 2010]; G206D/L207I (mutant with 10-50% wild type activity) [Maerz 2010]; I181W (mutant with more than 50% wild type activity) [Maerz 2010]; I181W/K182Q (inactive) [Maerz 2010]
Variants in Saccharomyces cerevisiae: K182Q (mutant with more than 50% wild type activity) [Maerz 2010]; L198V (mutant with more than 50% wild type activity) [Maerz 2010]; L200M (mutant with more than 50% wild type activity) [Maerz 2010]; L200M/I201L (mutant with more than 50% wild type activity) [Maerz 2010]; N178T (mutant with 10-50% wild type activity) [Maerz 2010]; N214C/R215Q (mutant with 10-50% wild type activity) [Maerz 2010]; N266F/F227H (mutant with more than 50% wild type activity) [Maerz 2010]; R187K/K188R (mutant with more than 50% wild type activity) [Maerz 2010]; V219L (mutant with 1-10% wild type activity) [Maerz 2010]; W194F/C195A (mutant with 10-50% wild type activity) [Maerz 2010]; Y211W (mutant with more than 50% wild type activity) [Maerz 2010]; Y223I (mutant with 10-50% wild type activity) [Maerz 2010]; deletion of the N-terminal H1 helix (Png1p-DH1) enhances the deglycosylation activity of peptide:N-glycanase towards denatured glycoproteins [Wang 2009]; C165T (inactive) [Funakoshi 2010]; C165T/N166V/R167C (inactive) [Funakoshi 2010]; C191A (inactive) [Funakoshi 2010]; N166V/R167C (the mutant shows 79% of wild type activity) [Funakoshi 2010]
Subunits in Saccharomyces cerevisiae: x * 43208, MALDI mass spectrometry [Misaghi 2004]; enzyme-Rad23 interaction and complex formation analysis, the UBA domain of Rad23 is required, rad mutant does not interact with the enzyme, overview [Kim 2006]
Molecular weight in Saccharomyces cerevisiae: 43208 Da (x * 43208, MALDI mass spectrometry) [Misaghi 2004]
pH optimum in Saccharomyces cerevisiae: 7.2 (assay at) [Joshi 2005]; 7 [Wang 2007]; 7.2 (activity assay) [Zhao 2009]; 7 (the optimum deglycosylation pH of the Png1p-Rad23p complex is pH 7.0) [Wang 2009]
pH range in Saccharomyces cerevisiae: 5-10 (pH 5: about 50% of maximal activity, pH 10.0: about 70% of maximal activity) [Wang 2007]
Temperature optimum in Saccharomyces cerevisiae: 37 [Suzuki 1998]; 25 °C (assay at) [Joshi 2005]; 30 °C [Wang 2007]; 37 °C (activity assay) [Zhao 2009]; 30 °C (the optimum deglycosylation temperature of the Png1p-Rad23p complex is 30°C) [Wang 2009]
Temperature range in Saccharomyces cerevisiae: 20-37 °C (20°C: about 60% of maximal activity, 37°C: about 55% of maximal activity) [Wang 2007]
Thermal stability in Saccharomyces cerevisiae: 37-45 °C (Png1p is inactive at 37°C. In contrast, the Png1p-Rad23p complex still possesses enzymatic activity at 45°C) [Wang 2009]
Crystal structure in Saccharomyces cerevisiae: the crystal structure of PNGase in complex with N,N'-diacetylchitobiose is described, refined at 3.4 A [Zhao 2009]
Cloning in Saccharomyces cerevisiae: co-expression of His6-tagged full-length enzyme or truncated versions with full-length Rad23 Escherichia coli strain BL21(DE3) [Biswas 2004]; gene png1, expression of wild-type and mutant Png1 in Escherichia coli strain BL21(DE3) [Joshi 2005]; expression of His- or FLAG-tagged wild-type and mutant enzymes, co-expression with Rad23 [Kim 2006]; expression in Escherichia coli as inclusion bodies [Wang 2007]; into the vector pET28a for expression in Escherichia coli BL21DE3 Codon Plus RIL cells [Zhao 2009]; gene PNG1, sequence comparisons and phylogenetic analysis [Suzuki 2015]
Purification in Saccharomyces cerevisiae: recombinant wild-type and mutant Png1 from Escherichia coli strain BL21(DE3) [Joshi 2005]
KM (mM) in Saccharomyces cerevisiae: 0.2 asialo fetuin glycopeptide I [Suzuki 1998]
Organism in Saccharomyces cerevisiae: yeast [Suzuki 1998]
Temperature Stability [°C] in Saccharomyces cerevisiae: 25 stable up to 24 h, unstable at temperatures above 30°C after 1-3 h [Suzuki 1998]
pH Optimum in Saccharomyces cerevisiae: 6.6 using MES buffer [Suzuki 1998]; 7 using HEPES buffer [Suzuki 1998]
Reaction and mechanism in Mus musculus: Manalpha(1-6)(Xylbeta(1-2))Manbeta(1-4)GlcNAcbeta(1-4)(Fucalpha(1-3))GlcNAc-Asn-Asp-Glu-Ser-Ser + H2O = Manalpha(1-6)(Xylbeta(1-2))Manbeta(1-4)GlcNAcbeta(1-4)(Fucalpha(1-3))GlcNAc + Asn-Asp-Glu-Ser-Ser (active site structure and catalytic mechanism) [Zhao 2006]
Natural substrates and products in Mus musculus: the enzyme is responsible for deglycosylation of N-linked glycoproteins dislocated from endoplasmic reticulum to cytosol [Misaghi 2004]; the enzyme removes N-linked oligosaccharides from misfolded glycoproteins as part of endoplasmic reticulum-associated degradation pathway involving a tight complex-formation with protein HR23, HR23 is also involved in DNA repair, co-evolution of the endoplasmic reticulum-associated degradation and DNA repair pathways, overview [Zhao 2006]; the enzyme mediates the binding of the cytoplasmic proteins p97 and HR23B to the proteasome through formation of a ternary complex, p97 binds the autocrine motility factor receptor AMFR, modeling of interaction of the endoplasmic reticulum with the proteasome, overview [Li 2005]; the enzyme removes N-linked oligosaccharides from misfolded glycoproteins as part of endoplasmic reticulum-associated degradation pathway involving a complex formation with proteins HR23B, cytosolic protein Y33K, p97, and autocrine motility factor receptor AMFR, the AAA ATPase p97 links peptide N-glycanase to the endoplasmic reticulum-associated E3 ligase AMFR, the N-terminus of PNGase interacts with the C-terminal tail of AMFR, complex formation model, overview [Li 2006]; ATPase p97 + H2O -> ? (a cofactor-binding motif of p97 contained within the last 10 amino acid residues of the C terminus is both necessary and sufficient to mediate interactions of p97 with PNGase. Phosphorylation of p97s highly conserved penultimate tyrosine residue, which is the main phosphorylation site during T cell receptor stimulation, completely blocks binding of either PNGase or Ufd3 to p97. This observation suggests that phosphorylation of this residue modulates endoplasmic reticulum-associated protein degradation activity by discharging substrate-processing cofactors) [Zhao 2007]; the cytoplasmic PNGase in mammals is able to bind to p97/VCP/Cdc48, a key ATPases accosiated with diverse cellular activities (AAA) adenosine triphosphate (ATPase) for the ERAD pathway, as well as other ERAD or ubiquitinx02proteasome pathway-related proteins, some of which are intrinsic membrane proteins [Suzuki 2015]
Substrates and products in Mus musculus: bovine fetuin glycopeptide + H2O -> ? (Leu-Asn(Man3Gal3GlcNAc5)-Asp-Ser-Arg) [Suzuki 1994a, Kitajima 1995, Suzuki 1995]; fetuin glycopeptide + H2O -> ? [Suzuki 1994a]; bovine fetuin glycopeptide + H2O -> ? [Suzuki 1994b]; asialoglycopeptide I + H2O -> ? (fetuin-derived radio-labeled substrate, deglycosylation) [Li 2005]; the enzyme deglycosylates misfolded proteins in the cytosol and shows multiple modes of interaction with the proteasome, overview [Li 2005]; ATPase p97 + H2O -> ? (a cofactor-binding motif of p97 contained within the last 10 amino acid residues of the C terminus is both necessary and sufficient to mediate interactions of p97 with PNGase) [Zhao 2007]; HR23-ubiquitin-like domain + H2O -> ? (the N-terminal domain of PNGase (PUB) interacts with HR23-ubiquitin-like domain and ubiquitin chains) [Kamiya 2012]
Metals and ions in Mus musculus: Zn2+ (zinc binding domain structure involving a CXXC motif, zinc binding stabilizes the enzyme conformation by stabilizing the intermediate state and promoting product release) [Zhao 2006]; Zn2+ (dependent on) [Suzuki 2015]
Activators (+) in Mus musculus: DTT (10 mM, absence causes inactivation of L-929 PNGase, suggesting S-H group essential for enzyme activity) [Suzuki 1994a]; DTT (mouse organ-derived PNGase requires at least 1 mM DTT for maximal activity) [Kitajima 1995]
Inhibitors (-) in Mus musculus: Cu2+ [Suzuki 1994a, Kitajima 1995]; Fe3+ [Suzuki 1994a, Kitajima 1995]; fucose residue alpha-1-3-linked or alpha-1-6-linked to the proximal GlnNAc residue (complete inhibition) [Suzuki 1994a]; Glycoasparagine (1 mM causes 86% inhibition) [Suzuki 1994a]; liberated glycan reaction product (causes 82% inhibition) [Suzuki 1994a]; Monoiodoacetic acid (2 mM causes 64% inhibition) [Suzuki 1994a]; Zn2+ [Suzuki 1994a, Kitajima 1995]; liberated glycan reaction product [Suzuki 1994b]; no effect: free peptides formed during reaction, mannose, alpha-methyl-D-mannoside, 5 mM Na2SO4 [Suzuki 1994b, Kitajima 1995]; triomannose [Suzuki 1994b]; yeast mannan [Suzuki 1994b]; Glycoasparagine [Kitajima 1995]; Monoiodoacetic acid (2 mM, significant inhibition by thiol-modification) [Kitajima 1995]; N-ethylmaleimide (2 mM, significant inhibition by thiol-modification, alkylation) [Kitajima 1995, Suzuki 1995]; N,N'-diacetylchitobiose (GlcNAc2, competitive inhibitor may be directly accessible to the catalytic site) [Suzuki 1995]; triomannose (evidence for occupation of the carbohydrate-binding site) [Suzuki 1995]; carbobenzyloxy-Val-Ala-Asp-alpha-fluoromethylketone (i.e. Z-VAD-fmk, a broad-spectrum caspase inhibitor, binds covalently to the active site of the mammalian enzyme) [Misaghi 2004]; carbobenzyloxy-Val-Ala-Asp (i.e. Z-VAD, binds to the active site of the enzyme, binding structure, overview) [Zhao 2006]; Z-VAD-fmk [Suzuki 2015]
KM in Mus musculus: 0.114 mM for Fetuin glycopeptide [Suzuki 1994a]
Function in Mus musculus: physiological function (the N-terminal domain of PNGase (PUB) serves as a possible activator of HR23 in endoplasmic reticulum-associated degradation mechanisms) [Kamiya 2012]; physiological function (Fbs1, a glycoprotein-specific ubiquitin ligase, protects misfolded glycoproteins from the action of cytoplasmic PNGase) [Suzuki 2015]
Localisation in Mus musculus: cytosol [Suzuki 1994a, Kitajima 1995, Misaghi 2004, Li 2005, Li 2006]; cytoplasm [Suzuki 2007b, Suzuki 2015]; membrane (minor distribution of Ngly1 in the membrane fraction) [Suzuki 2015]
Source tissue in Mus musculus: fibroblast (C3H mouse-derived L-929 fibroblast cells) [Suzuki 1994a, Suzuki 1995]; brain [Kitajima 1995]; kidney [Kitajima 1995]; liver [Kitajima 1995]; spleen [Kitajima 1995]
Variants in Mus musculus: C306A (site-directed mutagenesis, inactive mutant, inhibitor Z-VAD-fmk does not bind to the mutant enzyme) [Misaghi 2004]; construction of truncated enzyme variants comprising amino acid residues 1-171, 1-471, 471-651, 171-471, 1-111, 112-450, 451-651, and 1-450 [Li 2005]; G79/F80A (site-directed mutagenesis, the double mutation completely abolishes the interaction of PNGase with p97) [Li 2006]; construction of truncated enzyme variants comprising amino acid residues 1-80, 35-81, 1-181, 1-181DELTAPUB, 1-130, 1-111, 112-450, and 451-651 [Li 2006]; N41P (site-directed mutagenesis, the mutation completely abolishes the interaction of PNGase with p97) [Li 2006]; N58A (site-directed mutagenesis, the mutation does not affect the interaction of PNGase with p97) [Li 2006]
Subunits in Mus musculus: dimer (2 * 105000, homodimer, SDS-PAGE, 41% content of hydrophobic acids) [Suzuki 1994a, Suzuki 1994b]; dimer [Suzuki 1995]; enzyme domain structure and enzyme-HR23 complex structure analysis, the enzyme contains a catalytic transglutaminase-like fold, a catalytic cleft structure, a zinc binding domain, and an XPCB association motif, overview [Zhao 2006]; the N-terminus of PNGase interacts with the C-terminal tail of AMFR, and PNGase interacts with protein p97 essentially requiring the enzymes' PUB domain, overview, complex formation model, overview [Li 2006]
Molecular weight in Mus musculus: 105000 Da (2 * 105000, homodimer, SDS-PAGE, 41% content of hydrophobic acids) [Suzuki 1994a, Suzuki 1994b]; 212000 Da (gel filtration) [Suzuki 1994a]
pH optimum in Mus musculus: 7 (L-929 PNGase, brain PNGase, kidney PNGase) [Suzuki 1994a, Suzuki 1994b, Kitajima 1995]; 6.6 (liver PNGase) [Kitajima 1995]; 6.8 (spleen PNGase) [Kitajima 1995]; 7.2 (assay at) [Li 2005]
pH range in Mus musculus: 6.8-7 [Suzuki 1994a]; 6.5-7 (no activity below 5.5) [Kitajima 1995]
Temperature optimum in Mus musculus: 30 °C [Suzuki 1994a]
Temperature range in Mus musculus: 25-37 °C [Suzuki 1994a]
Thermal stability in Mus musculus: 37 °C (rapidly reduced stability above 37°C) [Suzuki 1994a]
Stability in Mus musculus: zinc binding stabilizes the enzyme conformation by stabilizing the intermediate state and promoting product release [Zhao 2006]
Crystal structure in Mus musculus: purified recombinant enzyme core domain and XPCB domain in complex with the recombinant murine HR23B protein, 9.5 mg/ml of enzyme domains in a 1:1 ratio, vapour diffusion method, against reservoir solution containing 0.1 M Tris-HCl, pH 8.5, 28-32% PEG 4000, 0.2 M sodium acetate, heavy atom derivatization by soaking in 1 mM ethyl mercury thiosalicylate, 1 mM K2[PtCN4], or 1 mM KAuCN2 for 4 h, cryoprotection by 20% glycerol, X-ray diffraction structure determination and analysis at 1.85 A resolution [Zhao 2006]; hanging drop vapor diffusion, crystal structure of the N-terminal domain of PNGase in complex with the cofactor-binding motif of p97 contained within the last 10 amino acid residues of the C terminus provides detailed insight into the interaction between p97 and its substrate-processing cofactors [Zhao 2007]
Cloning in Mus musculus: expression of HA-tagged wild-type and mutant enzymes in U373 astrocytoma cells [Misaghi 2004]; overexpression of the full-length enzyme, enzyme core domain, and enzyme XPCB domain in Escherichia coli strain BL21(DE3) [Zhao 2006]; co-expression of the His6-tagged wild-type enzyme and truncated variants with GST-tagged murine proteasome components HR23B, S4, and autocrine motility factor receptor AMFR in Escherichia coli [Li 2005]; co-expression of His-tagged or GST-tagged truncated enzyme variants and of GST-tagged enzyme mutants with His-tagged p97, transient co-expression and complex formatin of N-terminal GFP-tagged PNGase and c-myc-tagged AMFR in COS-1 cells [Li 2006]; expressed in Escherichia coli BL21(DE3) Codon-Plus cells [Kamiya 2012]; gene NGLY1, sequence comparisons and phylogenetic analysis [Suzuki 2015]
Purification in Mus musculus: 460fold [Suzuki 1994a]; recombinant full-length enzyme, enzyme core domain, and enzyme XPCB domain from Escherichia coli strain BL21(DE3),the XPCB domain by chitin affinity chromatographyand gel filtration [Zhao 2006]; recombinant GST-tagged proteasome components HR23B, S4, and AMFR from Escherichia coli by glutathione affinity batch method, recombinant His6-tagged wild-type enzyme and truncated variants from Escherichia coli by nickel affinity chromatography [Li 2005]; glutathione-Sepharose column chromatography [Kamiya 2012]

Enzyme: EC 3.5.1.52: peptide-N4-(N-acetyl-beta-glucosaminyl)asparagine amidase.
Class: Hydrolases > Acting on carbon-nitrogen bonds, other than peptide bonds > In linear amides
Synonyms: acid PNGase M, acidic peptide:N-glycanase, acidic PNGase, AtPNG1, glycoamidase, glycopeptidase, glycopeptide N-glycosidase, jackbean glycopeptidase, L-929 PNGase, MPng1, N-glycanase, N-glycosidase F, N-oligosaccharide glycopeptidase, neutral PNGase M, peptide N-glycanase, peptide N-glycosidase, peptide N-glycosidase F, peptide N4(N-acetyl-glucosaminyl)asparagine amidase, peptide-N-(N-acetyl-beta-glucosaminyl) asparagine amidase F, peptide-N-glycanase, peptide-N-glycosidase F, peptide-N4-(N-acetyl-beta-D-glucosaminyl)asparagine amidase F, peptide-N4-(N-acetyl-beta-glucosaminyl) asparagine amidase, peptide: N-glycanase, peptide:N-glycanase, peptidyl N-glycanase F, PGNase, PNG-1, PNG1, Png1p, PNGase, PNGase A, PNGase A-like enzyme, PNGase At, PNGase F, PNGase H+, PNGase J, PNGase Os, PNGase Se, PNGase Yl, PNGaseF, Pngl, SpPNGase, yeast peptide: N-glycanase, YPng, YPng1
Protein in Saccharomyces cerevisiae: studied in [Suzuki 1998, Chantret 2003, Hirsch 2004, Suzuki 2002, Katiyar 2002, Biswas 2004, MIsaghi 2006, Joshi 2005, Wang 2007, Hagihara 2007, Suzuki 2006, Witte 2007, Suzuki 2007b, Maerz 2010, Wang 2009, Funakoshi 2010]; gene png1 [Misaghi 2004]; several strains, overview [Kim 2006]; PNG1 (Q02890) [Zhao 2009, Suzuki 2015]
Names used in Saccharomyces cerevisiae: PNG1 [Chantret 2003, Kim 2006, Maerz 2010, Funakoshi 2010, Suzuki 2015]; PNGase [Biswas 2004, Misaghi 2004, Joshi 2005, Hagihara 2007, Suzuki 2006, Zhao 2009, Maerz 2010, Wang 2009, Funakoshi 2010, Suzuki 2015]; yeast peptide: N-glycanase [Biswas 2004]; peptide:N-glycanase [MIsaghi 2006, Misaghi 2004, Wang 2007, Hagihara 2007, Suzuki 2006, Suzuki 2007b, Zhao 2009, Maerz 2010, Wang 2009, Funakoshi 2010, Suzuki 2015]; YPng1 [MIsaghi 2006, Misaghi 2004]; PNGase F [Misaghi 2004]; peptide: N-glycanase [Joshi 2005]; Png1p [Joshi 2005, Wang 2007, Wang 2009]; peptide N-glycanase [Witte 2007]; YPng [Witte 2007]; PGNase [Suzuki 2007b]; Ngly1 [Suzuki 2015]
Protein in Mus musculus: studied in [Suzuki 1994a, Suzuki 1994b, Kitajima 1995, Suzuki 1995, Zhao 2006, Li 2005, Li 2006, Suzuki 2007b]; gene png1 [Misaghi 2004]; Ngly1 (Q9JI78) [Zhao 2007, Kamiya 2012, Suzuki 2015]
Names used in Mus musculus: MPng1 [Misaghi 2004]; peptide:N-glycanase [Misaghi 2004, Suzuki 2007b, Kamiya 2012, Suzuki 2015]; PNGase [Misaghi 2004, Zhao 2006, Kamiya 2012, Suzuki 2015]; PNGase F [Misaghi 2004]; peptide N-glycanase [Zhao 2006, Li 2005, Li 2006]; PGNase [Li 2005, Li 2006, Suzuki 2007b]; Ngly1 [Suzuki 2015]

References:
[Suzuki 1994a] Suzuki, T.; Seko, A.; Kitajima, K.; Inoue, Y.; Inoue, S. Purification and enzymatic properties of peptide:N-glycanase from C3H mouse-derived L-929 fibroblast cells (1994), J. Biol. Chem., 269, 17611-17618.
[Suzuki 1994b] Suzuki, T.; Kitajima, K.; Inoue, S.; Inoue, Y. Does an animal peptide N:glycanase have the dual role as an enzyme and a carbohydrate binding protein? (1994), Glycoconj. J., 11, 469-476.
[Kitajima 1995] Kitajima, K.; Suzuki, T.; Kouchi, Z.; Inoue, S.; Inoue, Y. Identification and distribution of peptide:N-glycanase (PNGase) in mouse organs (1995), Arch. Biochem. Biophys., 319, 393-401.
[Suzuki 1995] Suzuki, T.; Kitajima, K.; Inoue, Y.; Inoue, S. Carbohydrate-binding property of peptide:N-glycanase from mouse fibroblast L-929 cells as evaluated by inhibition and binding experiments using various oligosaccharides (1995), J. Biol. Chem., 270, 15181-15186.
[Suzuki 1998] Suzuki, T.; Park, H.; Kitajima, K.; Lennarz, W.J. Peptides glycosylated in the endoplasmatic reticulum of yeast are subsequently deglycosylated by a soluble peptide:N-glycanase activity (1998), J. Biol. Chem., 273, 21526-21530.
[Chantret 2003] Chantret, I.; Frenoy, J.P.; Moore, S.E.H. Free-oligosaccharide control in the yeast Saccharomyces cerevisiae: roles for peptide:N-glycanase (Png1p) and vacuolar mannosidase (Ams1p) (2003), Biochem. J., 373, 901-908.
[Hirsch 2004] Hirsch, C.; Misaghi, S.; Blom, D.; Pacold, M.E.; Ploegh, H.L. Yeast N-glycanase distinguishes between native and non-native glycoproteins (2004), EMBO Rep., 5, 201-206.
[Suzuki 2002] Suzuki, T.; Park, H.; Lennarz, W.J. Cytoplasmic peptide:N-glycanase (PNGase) in eukaryotic cells: occurrence, primary structure, and potential functions (2002), FASEB J., 16, 635-641.
[Katiyar 2002] Katiyar, S.; Suzuki, T.; Balgobin, B.J.; Lennarz, W.J. Site-directed mutagenesis study of yeast peptide: N-glycanase. Insight into the reaction mechanism of deglycosylation (2002), J. Biol. Chem., 277, 12953-12959.
[Biswas 2004] Biswas, S.; Katiyar, S.; Li, G.; Zhou, X.; Lennarz, W.J.; Schindelin, H. The N-terminus of yeast peptide: N-glycanase interacts with the DNA repair protein Rad23 (2004), Biochem. Biophys. Res. Commun., 323, 149-155.
[MIsaghi 2006] MIsaghi, S.; Korbel, G.A.; Kessler, B.; Spooner, E.; Ploegh, H.L. Z-VAD-fmk inhibits peptide:N-glycanase and may result in ER stress (2006), Cell Death Differ., 13, 163-165.
[Misaghi 2004] Misaghi, S.; Pacold, M.; Blom, D.; Ploegh, H.L.; Korbel, G.A. Using a small molecule inhibitor of peptide:N-glycanaseto probe its role in glycoprotein turnover (2004), Chem. Biol., 11, 1677-1687.
[Joshi 2005] Joshi, S.; Katiyar, S.; Lennarz, W.J. Misfolding of glycoproteins is a prerequisite for peptide; N-glycanase mediated deglycosylation (2005), FEBS Lett., 579, 823-826.
[Zhao 2006] Zhao, G.; Zhou, X.; Wang, L.; Li, G.; Kisker, C.; Lennarz, W.J.; Schindelin, H. Structure of the mouse peptide N-glycanase-HR23 complex suggests co-evolution of the endoplasmic reticulum-associated degradation and DNA repair pathways (2006), J. Biol. Chem., 281, 13751-13761.
[Kim 2006] Kim, I.; Ahn, J.; Liu, C.; Tanabe, K.; Apocadaca, J.; Suzuki, T.; Rao, H. The Png1-Rad23 complex regulates glycoprotein turnover (2006), J. Cell Biol., 172, 211-219.
[Li 2005] Li, G.; Zhou, X.; Zhao, G.; Schindelin, H.; Lennarz, W.J. Multiple modes of interaction of the deglycosylation enzyme, mouse peptide N-glycanase, with the proteasome (2005), Proc. Natl. Acad. Sci. USA, 102, 15809-15814.
[Li 2006] Li, G.; Zhao, G.; Zhou, X.; Schindelin, H.; Lennarz, W.J. The AAA ATPase p97 links peptide N-glycanase to the endoplasmic reticulum-associated E3 ligase autocrine motility factor receptor (2006), Proc. Natl. Acad. Sci. USA, 103, 8348-8353.
[Wang 2007] Wang, S.; Wang, P.G.; Qi, Q. Influence of substrate conformation on the deglycosylation of ribonuclease B by recombinant yeast peptide:N-glycanase (2007), Acta Biochim. Biophys. Sin. (Shanghai), 39, 8-14.
[Hagihara 2007] Hagihara, S.; Miyazaki, A.; Matsuo, I.; Tatami, A.; Suzuki, T.; Ito, Y. Fluorescently labeled inhibitor for profiling cytoplasmic peptide:N-glycanase (2007), Glycobiology, 17, 1070-1076.
[Suzuki 2006] Suzuki, T.; Hara, I.; Nakano, M.; Zhao, G.; Lennarz, W.J.; Schindelin, H.; Taniguchi, N.; Totani, K.; Matsuo, I.; Ito, Y. Site-specific labeling of cytoplasmic peptide:N-glycanase by N,N-diacetylchitobiose-related compounds (2006), J. Biol. Chem., 281, 22152-22160.
[Witte 2007] Witte, M.D.; Descals, C.V.; de Lavoir, S.V.; Florea, B.I.; van der Marel, G.A.; Overkleeft, H.S. Bodipy-VAD-Fmk, a useful tool to study yeast peptide N-glycanase activity (2007), Org. Biomol. Chem., 5, 3690-3697.
[Zhao 2007] Zhao, G.; Zhou, X.; Wang, L.; Li, G.; Schindelin, H.; Lennarz, W.J. Studies on peptide:N-glycanase-p97 interaction suggest that p97 phosphorylation modulates endoplasmic reticulum-associated degradation (2007), Proc. Natl. Acad. Sci. USA, 104, 8785-8790.
[Suzuki 2007b] Suzuki, T. Cytoplasmic peptide:N-glycanase and catabolic pathway for free N-glycans in the cytosol (2007), Semin. Cell Dev. Biol., 18, 762-769.
[Zhao 2009] Zhao, G.; Li, G.; Zhou, X.; Matsuo, I.; Ito, Y.; Suzuki, T.; Lennarz, W.J.; Schindelin, H. Structural and mutational studies on the importance of oligosaccharide binding for the activity of yeast PNGase (2009), Glycobiology, 19, 118-125.
[Maerz 2010] Maerz, S.; Funakoshi, Y.; Negishi, Y.; Suzuki, T.; Seiler, S. The Neurospora peptide:N-glycanase ortholog PNG1 is essential for cell polarity despite its lack of enzymatic activity (2010), J. Biol. Chem., 285, 2326-2332.
[Wang 2009] Wang, S.; Xin, F.; Liu, X.; Wang, Y.; An, Z.; Qi, Q.; Wang, P.G. N-terminal deletion of peptide:N-glycanase results in enhanced deglycosylation activity (2009), PLoS ONE, 4, e8335.
[Kamiya 2012] Kamiya, Y.; Uekusa, Y.; Sumiyoshi, A.; Sasakawa, H.; Hirao, T.; Suzuki, T.; Kato, K. NMR characterization of the interaction between the PUB domain of peptide:N-glycanase and ubiquitin-like domain of HR23 (2012), FEBS Lett., 586, 1141-1146.
[Funakoshi 2010] Funakoshi, Y.; Negishi, Y.; Gergen, J.P.; Seino, J.; Ishii, K.; Lennarz, W.J.; Matsuo, I.; Ito, Y.; Taniguchi, N.; Suzuki, T. Evidence for an essential deglycosylation-independent activity of PNGase in Drosophila melanogaster (2010), PLoS ONE, 5, e10545.
[Suzuki 2015] Suzuki, T. The cytoplasmic peptide N-glycanase (Ngly1) - basic science encounters a human genetic disorder (2015), J. Biochem., 157, 23-34 .